L-threonine biosynthesis in Helicobacter pylori (strain ATCC 700392 / 26695) (Campylobacter pylori)

Class: Amino-acid biosynthesis

Sub-pathway: L-threonine from L-aspartate
Step 1 of 5: Aspartokinase, gene lysC (HP_1229), UniProt O25827, EC 2.7.2.4
  L-aspartate + ATP = 4-phospho-L-aspartate + ADP [RHEA:23776]
Step 2 of 5: Aspartate-semialdehyde dehydrogenase, gene asd (HP_1189), UniProt O25801, EC 1.2.1.11
  L-aspartate 4-semialdehyde + phosphate + NADP(+) = 4-phospho-L-aspartate + NADPH + H(+) [RHEA:24284]
  Function: Catalyzes the NADPH-dependent formation of L-aspartate-semialdehyde (L-ASA) by the reductive dephosphorylation of L-aspartyl-4-phosphate.
  Evidence for the pathway: by sequence model
Step 3 of 5: Homoserine dehydrogenase, gene hom (HP_0822), UniProt P56429, EC 1.1.1.3
  L-aspartate 4-semialdehyde + NADPH + H(+) => L-homoserine + NADP(+) [RHEA:15761]
  L-aspartate 4-semialdehyde + NADH + H(+) => L-homoserine + NAD(+) [RHEA:15757]
  Cofactors: a metal cation
  Function: Catalyzes the conversion of L-aspartate-beta-semialdehyde (L-Asa) to L-homoserine (L-Hse), the third step in the biosynthesis of threonine and methionine from aspartate.
  Evidence for the pathway: by similarity
Step 4 of 5: Homoserine kinase, gene thrB (HP_1050), UniProt O25690, EC 2.7.1.39
  L-homoserine + ATP = O-phospho-L-homoserine + ADP + H(+) [RHEA:13985]
  Location: Cytoplasm
  Function: Catalyzes the ATP-dependent phosphorylation of L-homoserine to L-homoserine phosphate.
  Evidence for the pathway: by sequence model
Step 5 of 5: Threonine synthase, gene thrC (HP_0098), UniProt O24924, EC 4.2.3.1
  O-phospho-L-homoserine + H2O = L-threonine + phosphate [RHEA:10840]
  Cofactors: pyridoxal 5'-phosphate
  Function: Catalyzes the gamma-elimination of phosphate from L-phosphohomoserine and the beta-addition of water to produce L-threonine.
